Brompheniramine, pseudoephedrine and dextromethorphan
KEGG drug D11647
Also called: Bromfed (TN)

[Properties]
Component: (Brompheniramine maleate | Brompheniramine), (Pseudoephedrine hydrochloride | Pseudoephedrine | Pseudoephedrine polistirex | Pseudoephedrine sulfate), (Dextromethorphan hydrobromide | Dextromethorphan | Dextromethorphan polistirex)

[Efficacy]
Antitussive

[Products]
BROMPHENIRAMINE MALEATE, PSEUDOEPHEDRINE HYDROCHLORIDE AND DEXTROMETHORPHAN HYDROBROMIDE (A-S Medication Solutions), BROMPHENIRAMINE MALEATE, PSEUDOEPHEDRINE HYDROCHLORIDE AND DEXTROMETHORPHAN HYDROBROMIDE (Bryant Ranch Prepack), BROMPHENIRAMINE MALEATE, PSEUDOEPHEDRINE HYDROCHLORIDE AND DEXTROMETHORPHAN HYDROBROMIDE (Bryant Ranch Prepack), BROMPHENIRAMINE MALEATE, PSEUDOEPHEDRINE HYDROCHLORIDE AND DEXTROMETHORPHAN HYDROBROMIDE (Bryant Ranch Prepack), BROMPHENIRAMINE MALEATE, PSEUDOEPHEDRINE HYDROCHLORIDE AND DEXTROMETHORPHAN HYDROBROMIDE (PAI Holdings), BROMPHENIRAMINE MALEATE, PSEUDOEPHEDRINE HYDROCHLORIDE AND DEXTROMETHORPHAN HYDROBROMIDE (Padagis US LLC), BROMPHENIRAMINE MALEATE, PSEUDOEPHEDRINE HYDROCHLORIDE AND DEXTROMETHORPHAN HYDROBROMIDE (Proficient Rx LP), BROMPHENIRAMINE MALEATE, PSEUDOEPHEDRINE HYDROCHLORIDE AND DEXTROMETHORPHANHYDROBROMIDE (Proficient Rx LP), BROMPHENIRAMINE MALEATE, PSEUDOEPHEDRINE HYDROCHLORIDE, (Eywa Pharma), BROMPHENIRAMINE MALEATE, PSEUDOEPHEDRINE HYDROCHLORIDE, AND DEXTROMETHORPHAN HYDROBROMIDE (BIONPHARMA), BROMPHENIRAMINE MALEATE, PSEUDOEPHEDRINE HYDROCHLORIDE, AND DEXTROMETHORPHAN HYDROBROMIDE (Chartwell RX), BROMPHENIRAMINE MALEATE, PSEUDOEPHEDRINE HYDROCHLORIDE, AND DEXTROMETHORPHAN HYDROBROMIDE (Dr. Reddy's Labratories), BROMPHENIRAMINE MALEATE, PSEUDOEPHEDRINE HYDROCHLORIDE, DEXTROMETHORPHAN HYDROBROMIDE (Acella Pharmaceuticals), BROMPHENIRAMINE MALEATE, PSEUDOEPHEDRINE HYDROCHLORIDE, DEXTROMETHORPHAN HYDROBROMIDE (Acella Pharmaceuticals), BROMPHENIRAMINE MALEATE, PSEUDOEPHEDRINE HYDROCHLORIDE, DEXTROMETHORPHAN HYDROBROMIDE (Proficient Rx LP), BROMPHENIRAMINE, PSEUDOEPHEDRINE, DEXTROMETHORPHAN (Ascend Laboratories)

[Classification]
USP drug classification > Respiratory Tract/Pulmonary Agents > Cold-Cough > Brompheniramine Maleate/ Dextromethorphan Hydrobromide/ Pseudoephedrine Hydrochloride

[Comment]
Product: D11647<US>

[Cross-references]
PubChem: 405226514
